Diethylstilbestrol
Aquarana catesbeiana, Comparative Toxicogenomics Database, MeSH D004054

Interactions in context:
- Diethylstilbestrol inhibits the reaction [Triiodothyronine metabolite binds to THRA protein] (PMID 15590988)
- Diethylstilbestrol inhibits the reaction [Triiodothyronine metabolite binds to TTR protein] (PMID 12581883)
